Text mining of the figure suggests these Homo sapiens genes: PAM, LRIT1, SHCBP1, DECR1, TALDO1, LRSAM1

Caption: Biosynthesis of ferulic acid through the shikimate pathway. PAL, phenylalanine ammonia-lyase; TAL, tyrosine ammonia-lyase; SAM, S-adenosyl methionine; NADPH, nicotinamide adenine dinucleotide phosphate.
Paper: Recent Advances in the Neuroprotective Properties of Ferulic Acid in Alzheimer’s Disease: A Narrative Review. Silvia Di Giacomo, et al. Nutrients. 2022 Sep;14(18):3709. PMC9503091, F2
Pathway figure: Recent Advances in the Neuroprotective Properties of Ferulic Acid in Alzheimer’s Disease: A Narrative Review
